Organism: Citrobacter koseri (strain ATCC BAA-895 / CDC 4225-83 / SGSC4696)

Sub-pathway: L-leucine from 3-methyl-2-oxobutanoate
Step 1 of 4: 2-isopropylmalate synthase, gene leuA (CKO_03304), UniProt A8ALM5, EC 2.3.3.13
  3-methyl-2-oxobutanoate + acetyl-CoA + H2O = (2S)-2-isopropylmalate + CoA + H(+) [RHEA:21524]
  Cofactors: Mn(2+)
  Location: Cytoplasm
  Function: Catalyzes the condensation of the acetyl group of acetyl-CoA with 3-methyl-2-oxobutanoate (2-ketoisovalerate) to form 3-carboxy-3-hydroxy-4-methylpentanoate (2-isopropylmalate).
  Evidence for the pathway: by sequence model
Step 2 of 4: 3-isopropylmalate dehydratase large subunit, gene leuC (CKO_03306), UniProt A8ALM7, EC 4.2.1.33
  (2R,3S)-3-isopropylmalate = (2S)-2-isopropylmalate [RHEA:32287]
  Cofactors: [4Fe-4S] cluster
  Function: Catalyzes the isomerization between 2-isopropylmalate and 3-isopropylmalate, via the formation of 2-isopropylmaleate.
  Evidence for the pathway: by sequence model
Step 2 of 4: 3-isopropylmalate dehydratase small subunit, gene leuD (CKO_03307), UniProt A8ALM8, EC 4.2.1.33
  (2R,3S)-3-isopropylmalate = (2S)-2-isopropylmalate [RHEA:32287]
  Evidence for the pathway: by sequence model

Pathway: L-leucine biosynthesis (amino-acid biosynthesis) in Citrobacter koseri (strain ATCC BAA-895 / CDC 4225-83 / SGSC4696).
